GAETA_ALLOPOLYPLOID/PARENT-MIX6450_PERGENEVAR_DN
Arabidopsis thaliana, PlantGSEA

228 parental genes expressed at lower level in Eil-0 than in Lc-0 (6 interrogated by 2 probes); (Table S2 PubmedID:19225455)

In Arabidopsis thaliana, gene expression level polymorphisms (ELPs) between natural accessions that exhibit simple, single locus inheritance are promising quantitative trait locus (QTL) candiDates to explain phenotypic variability. It is assumed that such ELPs overwhelmingly represent regulatory element polymorphisms. However, comprehensive genome-wide analyses linking expression level, regulatory sequence and gene structure variation are missing, preventing definite verification of this assumption. Here, we analyzed ELPs observed between the Eil-0 and Lc-0 accessions. Compared with non-variable controls, 5' regulatory sequence variation in the corresponding genes is indeed increased. However, 42% of all the ELP genes also carry major transcription unit deletions in one parent as revealed by genome tiling arrays, representing a >4-fold enrichment over controls. Within the subset of ELPs with simple inheritance, this proportion is even higher and deletions are generally more severe. Similar results were obtained from analyses of the Bay-0 and Sha accessions, using alternative technical approaches. Collectively, our results suggest that drastic structural changes are a major cause for ELPs with simple inheritance, corroborating experimentally observed indel preponderance in cloned Arabidopsis QTL.

Authors: Liming Lai and Xijin Ge
Collection: Literature

Genes (219):
AAS, ABCI21, ADF1, ADF4, AGAL2, AGL87, ALD1, AMT1;3, APS4, ARGAH2, ASN1, AT1G02770, AT1G20680, AT1G23050, AT1G23390, AT1G23935, AT1G26250, AT1G27190, AT1G27570, AT1G29030, AT1G33480, AT1G51805, AT1G51990, AT1G52000, AT1G52710,
AT1G58410, AT1G60750, AT1G62420, AT1G65220, AT1G65690, AT1G66920, AT1G66930, AT1G67470, AT1G67700, AT1G69430, AT1G69480, AT1G69900, AT1G72860, AT1G73530, AT1G73760, AT1G74055, AT1G74450, AT2G02795, AT2G03750, AT2G05915, AT2G10940, AT2G11270, AT2G17650, AT2G18193, AT2G19060,
AT2G20360, AT2G20390, AT2G22600, AT2G24080, AT2G24600, AT2G25450, AT2G27385, AT2G28270, AT2G30230, AT2G30830, AT2G34840, AT2G40460, AT2G40910, AT2G41480, AT2G42060, AT2G43550, AT2G43670, AT2G44380, AT2G46455, AT3G01345, AT3G10610, AT3G15630, AT3G19515, AT3G23080, AT3G26070,
AT3G27250, AT3G27350, AT3G28220, AT3G28270, AT3G44430, AT3G44450, AT3G44716, AT3G44940, AT3G46490, AT3G46650, AT3G50020, AT3G51330, AT3G56130, AT4G00160, AT4G00955, AT4G00980, AT4G07825, AT4G11900, AT4G12060, AT4G12170, AT4G14100, AT4G18650, AT4G20480, AT4G21140, AT4G22390,
AT4G24420, AT4G29990, AT4G31650, AT4G38070, AT5G03390, AT5G10390, AT5G10740, AT5G19700, AT5G19950, AT5G20450, AT5G23405, AT5G26680, AT5G33370, AT5G36670, AT5G36740, AT5G37130, AT5G42850, AT5G43120, AT5G47800, AT5G48110, AT5G53150, AT5G60760, AT5G63180, AT5G65980, AT5G66800,
AT5G67090, AtMYB103, ATX2, BGLU18, BGLU43, CAF2, CDS4, CER1, CGLD27, CNGC12, COR15B, CPK27, CRK30, CTC1, CXE12, CYP702A2, CYP710A3, CYP710A4, DAL1, DEG5, DRP4A, ERCC1, ERS, ESP, ETFBETA,
FLS2, FMO GS-OX2, FRI, GDU3, GEX2, GH9B7, GLR2.3, GLYI4, GLYI7, GSTF14, GSTU26, HAC1, HAI1, HFR1, HKT1, HMA2, HMG, HMGB6, HPL1, HTB2, IQD29, KASI, LHB1B1, LON1, MAPR2,
MSRB6, MYB47, NACA5, NDB2, NDT2, OCT1, PCN, PGL5, PLC8, PMT6, PP2-A3, PP2-A6, PP2-A7, PP2-A8, PP2-A9, PSAH-1, PSK4, PSRP4, PTAC17, PUB19, RANBP1, RD26, REV1, RLK902, RLM3,
RUS5, SDH5, SGP2, SGS3, SQN, SUR1, SUS3, SWEET12, THI2.2, TIP2;3, TMAC2, TSA1, UBC5, UBP9, UGT87A2, WRKY41, WRR4, XTH20, XTH32
